Regulon: Lysine regulon
Organism: Anoxybacillus flavithermus WK1
Source: RegPrecise 3
Regulator type: RNA regulatory element
Size: 1 genes in 1 operons
Method: comparative genomics reconstruction; positions are relative to the first gene's start codon
Biological process: Lysine biosynthesis
Effector: Lysine
Regulator family: RF00168
Regulog: Lysine - Bacillales

Regulated operons:
Operon yvsH
  Element: GATGAGATAGAGGTC... at -227 (score 128.6)
  yvsH (Aflv_1989): Putative lysine permease
